Curated chemical-gene interactions, Comparative Toxicogenomics Database
Organism: Homo sapiens

The compound results in decreased activity of protein:
- NAT2 (PMID 28011360)

Compound: Teas, Herbal (MeSH D000069459)
